A drug

Properties
* Formula: C25H33ClO5
* Exact mass: 448.2017
* Mol weight: 448.98

Efficacy
* Contraceptive

The drug described above: Clogestone acetate (USAN)
KEGG drug D03549

Comment
* Progestin

Cross-references
* CAS: 3044-32-4
* PubChem: 47205856
* LigandBox: D03549
* NIKKAJI: J7.669D
